Endogenous formation of reactive persulfide species and its function in 8-nitro-cGMP metabolism
Redox Signaling Regulated by Cysteine Persulfide and Protein Polysulfidation. Shingo Kasamatsu, et al. Molecules. 2016 Dec;21(12):1721. PMC6273478, F3

Endogenous formation of reactive persulfide species and its function in 8-nitro-cGMP metabolism. (A) Formation of reactive persulfide species by CBS and CSE. CBS and CSE produce CysSSH as a primary product from cystine, and the following reaction with endogenous thiol compounds forms various reactive persulfide species in vivo; (B) Reactive persulfide species–dependent metabolic pathway regulating 8-nitro-cGMP signaling. The 8-nitro-cGMP reacts with reactive persulfide species to form 8-SH-cGMP with the release of nitrite. An additional reaction between the sulfhydrated metabolite 8-SH-cGMP and ROS results in cGMP formation by oxidative desulfidation, and the cGMP thus formed is then degraded by phosphodiesterase. CBS, cystathionine β-synthase; CSE, cystathionine γ-lyase; Cys, cysteine; CysSSH, cysteine persulfide; GSH, glutathione; cGMP, guanosine 3′,5′-cyclic monophosphate; 8-nitro-cGMP, 8-nitroguanosine 3′,5′-cyclic monophosphate; NO2−, nitrite anion; ROS, reactive oxygen species.
